# tay bridge
KEGG ortholog K26258
Symbol: tay

Functional classification
  KEGG Orthology (KO) > Brite Hierarchies > Protein families: genetic information processing > Chromosome and associated proteins
  Chromosome and associated proteins > Eukaryotic type > Histone modification proteins > Polycomb repressive complex (PRC) and associated proteins > Other PRC associated proteins

Genes in model organisms
  Drosophila melanogaster (fruit fly): tay

References
  Molnar C et al. Tay bridge and extracellular-regulated kinase activity are required for motoneuron function in the Drosophila neural system. Genes Brain Behav 17:e12470 (2018) doi:10.1111/gbb.12470
